Curated chemical-gene interactions, Comparative Toxicogenomics Database (part 24 of 31)
Organism: Homo sapiens

- [INS protein co-treated with Dexamethasone co-treated with 1-Methyl-3-isobutylxanthine co-treated with the compound co-treated with bisphenol F] results in increased expression of RPH3AL mRNA (PMID 28628672)
- [INS protein co-treated with Dexamethasone co-treated with 1-Methyl-3-isobutylxanthine co-treated with the compound co-treated with bisphenol F] results in increased expression of RPIA mRNA (PMID 28628672)
- [INS protein co-treated with Dexamethasone co-treated with 1-Methyl-3-isobutylxanthine co-treated with the compound co-treated with bisphenol F] results in increased expression of RPL26L1 mRNA (PMID 28628672)
- [INS protein co-treated with Dexamethasone co-treated with 1-Methyl-3-isobutylxanthine co-treated with the compound co-treated with bisphenol F] results in increased expression of RPL36A mRNA (PMID 28628672)
- [INS protein co-treated with Dexamethasone co-treated with 1-Methyl-3-isobutylxanthine co-treated with the compound co-treated with bisphenol F] results in increased expression of RPN1 mRNA (PMID 28628672)
- [INS protein co-treated with Dexamethasone co-treated with 1-Methyl-3-isobutylxanthine co-treated with the compound co-treated with bisphenol F] results in increased expression of RPP25L mRNA (PMID 28628672)
- [INS protein co-treated with Dexamethasone co-treated with 1-Methyl-3-isobutylxanthine co-treated with the compound co-treated with bisphenol F] results in increased expression of RPRD1B mRNA (PMID 28628672)
- [INS protein co-treated with Dexamethasone co-treated with 1-Methyl-3-isobutylxanthine co-treated with the compound co-treated with bisphenol F] results in increased expression of RPS14 mRNA (PMID 28628672)
- [INS protein co-treated with Dexamethasone co-treated with 1-Methyl-3-isobutylxanthine co-treated with the compound co-treated with bisphenol F] results in increased expression of RPS17 mRNA (PMID 28628672)
- [INS protein co-treated with Dexamethasone co-treated with 1-Methyl-3-isobutylxanthine co-treated with the compound co-treated with bisphenol F] results in increased expression of RRAS mRNA (PMID 28628672)
- [INS protein co-treated with Dexamethasone co-treated with 1-Methyl-3-isobutylxanthine co-treated with the compound co-treated with bisphenol F] results in increased expression of RRS1 mRNA (PMID 28628672)
- [INS protein co-treated with Dexamethasone co-treated with 1-Methyl-3-isobutylxanthine co-treated with the compound co-treated with bisphenol F] results in increased expression of RSPH1 mRNA (PMID 28628672)
- [INS protein co-treated with Dexamethasone co-treated with 1-Methyl-3-isobutylxanthine co-treated with the compound co-treated with bisphenol F] results in increased expression of RSRC2 mRNA (PMID 28628672)
- [INS protein co-treated with Dexamethasone co-treated with 1-Methyl-3-isobutylxanthine co-treated with the compound co-treated with bisphenol F] results in increased expression of RTL8A mRNA (PMID 28628672)
- [INS protein co-treated with Dexamethasone co-treated with 1-Methyl-3-isobutylxanthine co-treated with the compound co-treated with bisphenol F] results in increased expression of RTN2 mRNA (PMID 28628672)
- [INS protein co-treated with Dexamethasone co-treated with 1-Methyl-3-isobutylxanthine co-treated with the compound co-treated with bisphenol F] results in increased expression of RUNDC3A mRNA (PMID 28628672)
- [INS protein co-treated with Dexamethasone co-treated with 1-Methyl-3-isobutylxanthine co-treated with the compound co-treated with bisphenol F] results in increased expression of RWDD4 mRNA (PMID 28628672)
- [INS protein co-treated with Dexamethasone co-treated with 1-Methyl-3-isobutylxanthine co-treated with the compound co-treated with bisphenol F] results in increased expression of RXYLT1 mRNA (PMID 28628672)
- [INS protein co-treated with Dexamethasone co-treated with 1-Methyl-3-isobutylxanthine co-treated with the compound co-treated with bisphenol F] results in increased expression of SAC3D1 mRNA (PMID 28628672)
- [INS protein co-treated with Dexamethasone co-treated with 1-Methyl-3-isobutylxanthine co-treated with the compound co-treated with bisphenol F] results in increased expression of SAMD14 mRNA (PMID 28628672)
- [INS protein co-treated with Dexamethasone co-treated with 1-Methyl-3-isobutylxanthine co-treated with the compound co-treated with bisphenol F] results in increased expression of SAMHD1 mRNA (PMID 28628672)
- [INS protein co-treated with Dexamethasone co-treated with 1-Methyl-3-isobutylxanthine co-treated with the compound co-treated with bisphenol F] results in increased expression of SAP30L mRNA (PMID 28628672)
- [INS protein co-treated with Dexamethasone co-treated with 1-Methyl-3-isobutylxanthine co-treated with the compound co-treated with bisphenol F] results in increased expression of SAR1B mRNA (PMID 28628672)
- [INS protein co-treated with Dexamethasone co-treated with 1-Methyl-3-isobutylxanthine co-treated with the compound co-treated with bisphenol F] results in increased expression of SCAF1 mRNA (PMID 28628672)
- [INS protein co-treated with Dexamethasone co-treated with 1-Methyl-3-isobutylxanthine co-treated with the compound co-treated with bisphenol F] results in increased expression of SCAMP4 mRNA (PMID 28628672)
- [INS protein co-treated with Dexamethasone co-treated with 1-Methyl-3-isobutylxanthine co-treated with the compound co-treated with bisphenol F] results in increased expression of SCARNA17 mRNA (PMID 28628672)
- [INS protein co-treated with Dexamethasone co-treated with 1-Methyl-3-isobutylxanthine co-treated with the compound co-treated with bisphenol F] results in increased expression of SDAD1 mRNA (PMID 28628672)
- [INS protein co-treated with Dexamethasone co-treated with 1-Methyl-3-isobutylxanthine co-treated with the compound co-treated with bisphenol F] results in increased expression of SDHAF1 mRNA (PMID 28628672)
- [INS protein co-treated with Dexamethasone co-treated with 1-Methyl-3-isobutylxanthine co-treated with the compound co-treated with bisphenol F] results in increased expression of SDHAF3 mRNA (PMID 28628672)
- [INS protein co-treated with Dexamethasone co-treated with 1-Methyl-3-isobutylxanthine co-treated with the compound co-treated with bisphenol F] results in increased expression of SEC11C mRNA (PMID 28628672)
- [INS protein co-treated with Dexamethasone co-treated with 1-Methyl-3-isobutylxanthine co-treated with the compound co-treated with bisphenol F] results in increased expression of SEC22B mRNA (PMID 28628672)
- [INS protein co-treated with Dexamethasone co-treated with 1-Methyl-3-isobutylxanthine co-treated with the compound co-treated with bisphenol F] results in increased expression of SECISBP2L mRNA (PMID 28628672)
- [INS protein co-treated with Dexamethasone co-treated with 1-Methyl-3-isobutylxanthine co-treated with the compound co-treated with bisphenol F] results in increased expression of SELENOP mRNA (PMID 28628672)
- [INS protein co-treated with Dexamethasone co-treated with 1-Methyl-3-isobutylxanthine co-treated with the compound co-treated with bisphenol F] results in increased expression of SERINC1 mRNA (PMID 28628672)
- [INS protein co-treated with Dexamethasone co-treated with 1-Methyl-3-isobutylxanthine co-treated with the compound co-treated with bisphenol F] results in increased expression of SERINC3 mRNA (PMID 28628672)
- [INS protein co-treated with Dexamethasone co-treated with 1-Methyl-3-isobutylxanthine co-treated with the compound co-treated with bisphenol F] results in increased expression of SERPINA6 mRNA (PMID 28628672)
- [INS protein co-treated with Dexamethasone co-treated with 1-Methyl-3-isobutylxanthine co-treated with the compound co-treated with bisphenol F] results in increased expression of SERPING1 mRNA (PMID 28628672)
- [INS protein co-treated with Dexamethasone co-treated with 1-Methyl-3-isobutylxanthine co-treated with the compound co-treated with bisphenol F] results in increased expression of SERTAD3 mRNA (PMID 28628672)
- [INS protein co-treated with Dexamethasone co-treated with 1-Methyl-3-isobutylxanthine co-treated with the compound co-treated with bisphenol F] results in increased expression of SFRP2 mRNA (PMID 28628672)
- [INS protein co-treated with Dexamethasone co-treated with 1-Methyl-3-isobutylxanthine co-treated with the compound co-treated with bisphenol F] results in increased expression of SH3BGRL mRNA (PMID 28628672)
- [INS protein co-treated with Dexamethasone co-treated with 1-Methyl-3-isobutylxanthine co-treated with the compound co-treated with bisphenol F] results in increased expression of SHC3 mRNA (PMID 28628672)
- [INS protein co-treated with Dexamethasone co-treated with 1-Methyl-3-isobutylxanthine co-treated with the compound co-treated with bisphenol F] results in increased expression of SHLD2 mRNA (PMID 28628672)
- [INS protein co-treated with Dexamethasone co-treated with 1-Methyl-3-isobutylxanthine co-treated with the compound co-treated with bisphenol F] results in increased expression of SIDT2 mRNA (PMID 28628672)
- [INS protein co-treated with Dexamethasone co-treated with 1-Methyl-3-isobutylxanthine co-treated with the compound co-treated with bisphenol F] results in increased expression of SIN3A mRNA (PMID 28628672)
- [INS protein co-treated with Dexamethasone co-treated with 1-Methyl-3-isobutylxanthine co-treated with the compound co-treated with bisphenol F] results in increased expression of SIX1 mRNA (PMID 28628672)
- [INS protein co-treated with Dexamethasone co-treated with 1-Methyl-3-isobutylxanthine co-treated with the compound co-treated with bisphenol F] results in increased expression of SKA2 mRNA (PMID 28628672)
- [INS protein co-treated with Dexamethasone co-treated with 1-Methyl-3-isobutylxanthine co-treated with the compound co-treated with bisphenol F] results in increased expression of SKI mRNA (PMID 28628672)
- [INS protein co-treated with Dexamethasone co-treated with 1-Methyl-3-isobutylxanthine co-treated with the compound co-treated with bisphenol F] results in increased expression of SKP1 mRNA (PMID 28628672)
- [INS protein co-treated with Dexamethasone co-treated with 1-Methyl-3-isobutylxanthine co-treated with the compound co-treated with bisphenol F] results in increased expression of SLC16A13 mRNA (PMID 28628672)
- [INS protein co-treated with Dexamethasone co-treated with 1-Methyl-3-isobutylxanthine co-treated with the compound co-treated with bisphenol F] results in increased expression of SLC23A2 mRNA (PMID 28628672)
- [INS protein co-treated with Dexamethasone co-treated with 1-Methyl-3-isobutylxanthine co-treated with the compound co-treated with bisphenol F] results in increased expression of SLC25A22 mRNA (PMID 28628672)
- [INS protein co-treated with Dexamethasone co-treated with 1-Methyl-3-isobutylxanthine co-treated with the compound co-treated with bisphenol F] results in increased expression of SLC25A36 mRNA (PMID 28628672)
- [INS protein co-treated with Dexamethasone co-treated with 1-Methyl-3-isobutylxanthine co-treated with the compound co-treated with bisphenol F] results in increased expression of SLC29A3 mRNA (PMID 28628672)
- [INS protein co-treated with Dexamethasone co-treated with 1-Methyl-3-isobutylxanthine co-treated with the compound co-treated with bisphenol F] results in increased expression of SLC2A4RG mRNA (PMID 28628672)
- [INS protein co-treated with Dexamethasone co-treated with 1-Methyl-3-isobutylxanthine co-treated with the compound co-treated with bisphenol F] results in increased expression of SLC35A2 mRNA (PMID 28628672)
- [INS protein co-treated with Dexamethasone co-treated with 1-Methyl-3-isobutylxanthine co-treated with the compound co-treated with bisphenol F] results in increased expression of SLC35C1 mRNA (PMID 28628672)
- [INS protein co-treated with Dexamethasone co-treated with 1-Methyl-3-isobutylxanthine co-treated with the compound co-treated with bisphenol F] results in increased expression of SLC38A2 mRNA (PMID 28628672)
- [INS protein co-treated with Dexamethasone co-treated with 1-Methyl-3-isobutylxanthine co-treated with the compound co-treated with bisphenol F] results in increased expression of SLC39A11 mRNA (PMID 28628672)
- [INS protein co-treated with Dexamethasone co-treated with 1-Methyl-3-isobutylxanthine co-treated with the compound co-treated with bisphenol F] results in increased expression of SLC41A3 mRNA (PMID 28628672)
- [INS protein co-treated with Dexamethasone co-treated with 1-Methyl-3-isobutylxanthine co-treated with the compound co-treated with bisphenol F] results in increased expression of SLC43A2 mRNA (PMID 28628672)
- [INS protein co-treated with Dexamethasone co-treated with 1-Methyl-3-isobutylxanthine co-treated with the compound co-treated with bisphenol F] results in increased expression of SLC46A3 mRNA (PMID 28628672)
- [INS protein co-treated with Dexamethasone co-treated with 1-Methyl-3-isobutylxanthine co-treated with the compound co-treated with bisphenol F] results in increased expression of SLC68A1 mRNA (PMID 28628672)
- [INS protein co-treated with Dexamethasone co-treated with 1-Methyl-3-isobutylxanthine co-treated with the compound co-treated with bisphenol F] results in increased expression of SLC7A8 mRNA (PMID 28628672)
- [INS protein co-treated with Dexamethasone co-treated with 1-Methyl-3-isobutylxanthine co-treated with the compound co-treated with bisphenol F] results in increased expression of SMAD1 mRNA (PMID 28628672)
- [INS protein co-treated with Dexamethasone co-treated with 1-Methyl-3-isobutylxanthine co-treated with the compound co-treated with bisphenol F] results in increased expression of SMARCA2 mRNA (PMID 28628672)
- [INS protein co-treated with Dexamethasone co-treated with 1-Methyl-3-isobutylxanthine co-treated with the compound co-treated with bisphenol F] results in increased expression of SMARCD1 mRNA (PMID 28628672)
- [INS protein co-treated with Dexamethasone co-treated with 1-Methyl-3-isobutylxanthine co-treated with the compound co-treated with bisphenol F] results in increased expression of SMCR8 mRNA (PMID 28628672)
- [INS protein co-treated with Dexamethasone co-treated with 1-Methyl-3-isobutylxanthine co-treated with the compound co-treated with bisphenol F] results in increased expression of SMG5 mRNA (PMID 28628672)
- [INS protein co-treated with Dexamethasone co-treated with 1-Methyl-3-isobutylxanthine co-treated with the compound co-treated with bisphenol F] results in increased expression of SMOC2 mRNA (PMID 28628672)
- [INS protein co-treated with Dexamethasone co-treated with 1-Methyl-3-isobutylxanthine co-treated with the compound co-treated with bisphenol F] results in increased expression of SMPD1 mRNA (PMID 28628672)
- [INS protein co-treated with Dexamethasone co-treated with 1-Methyl-3-isobutylxanthine co-treated with the compound co-treated with bisphenol F] results in increased expression of SNAI2 mRNA (PMID 28628672)
- [INS protein co-treated with Dexamethasone co-treated with 1-Methyl-3-isobutylxanthine co-treated with the compound co-treated with bisphenol F] results in increased expression of SNRNP40 mRNA (PMID 28628672)
- [INS protein co-treated with Dexamethasone co-treated with 1-Methyl-3-isobutylxanthine co-treated with the compound co-treated with bisphenol F] results in increased expression of SNRPB2 mRNA (PMID 28628672)
- [INS protein co-treated with Dexamethasone co-treated with 1-Methyl-3-isobutylxanthine co-treated with the compound co-treated with bisphenol F] results in increased expression of SNRPD1 mRNA (PMID 28628672)
- [INS protein co-treated with Dexamethasone co-treated with 1-Methyl-3-isobutylxanthine co-treated with the compound co-treated with bisphenol F] results in increased expression of SNRPE mRNA (PMID 28628672)
- [INS protein co-treated with Dexamethasone co-treated with 1-Methyl-3-isobutylxanthine co-treated with the compound co-treated with bisphenol F] results in increased expression of SNRPF mRNA (PMID 28628672)
- [INS protein co-treated with Dexamethasone co-treated with 1-Methyl-3-isobutylxanthine co-treated with the compound co-treated with bisphenol F] results in increased expression of SNRPN mRNA (PMID 28628672)
- [INS protein co-treated with Dexamethasone co-treated with 1-Methyl-3-isobutylxanthine co-treated with the compound co-treated with bisphenol F] results in increased expression of SNX12 mRNA (PMID 28628672)
- [INS protein co-treated with Dexamethasone co-treated with 1-Methyl-3-isobutylxanthine co-treated with the compound co-treated with bisphenol F] results in increased expression of SNX15 mRNA (PMID 28628672)
- [INS protein co-treated with Dexamethasone co-treated with 1-Methyl-3-isobutylxanthine co-treated with the compound co-treated with bisphenol F] results in increased expression of SNX27 mRNA (PMID 28628672)
- [INS protein co-treated with Dexamethasone co-treated with 1-Methyl-3-isobutylxanthine co-treated with the compound co-treated with bisphenol F] results in increased expression of SOX13 mRNA (PMID 28628672)
- [INS protein co-treated with Dexamethasone co-treated with 1-Methyl-3-isobutylxanthine co-treated with the compound co-treated with bisphenol F] results in increased expression of SOX3 mRNA (PMID 28628672)
- [INS protein co-treated with Dexamethasone co-treated with 1-Methyl-3-isobutylxanthine co-treated with the compound co-treated with bisphenol F] results in increased expression of SP100 mRNA (PMID 28628672)
- [INS protein co-treated with Dexamethasone co-treated with 1-Methyl-3-isobutylxanthine co-treated with the compound co-treated with bisphenol F] results in increased expression of SPATA18 mRNA (PMID 28628672)
- [INS protein co-treated with Dexamethasone co-treated with 1-Methyl-3-isobutylxanthine co-treated with the compound co-treated with bisphenol F] results in increased expression of SPATA2 mRNA (PMID 28628672)
- [INS protein co-treated with Dexamethasone co-treated with 1-Methyl-3-isobutylxanthine co-treated with the compound co-treated with bisphenol F] results in increased expression of SPMIP6 mRNA (PMID 28628672)
- [INS protein co-treated with Dexamethasone co-treated with 1-Methyl-3-isobutylxanthine co-treated with the compound co-treated with bisphenol F] results in increased expression of SPRY1 mRNA (PMID 28628672)
- [INS protein co-treated with Dexamethasone co-treated with 1-Methyl-3-isobutylxanthine co-treated with the compound co-treated with bisphenol F] results in increased expression of SPTAN1 mRNA (PMID 28628672)
- [INS protein co-treated with Dexamethasone co-treated with 1-Methyl-3-isobutylxanthine co-treated with the compound co-treated with bisphenol F] results in increased expression of SPTY2D1 mRNA (PMID 28628672)
- [INS protein co-treated with Dexamethasone co-treated with 1-Methyl-3-isobutylxanthine co-treated with the compound co-treated with bisphenol F] results in increased expression of SRP72 mRNA (PMID 28628672)
- [INS protein co-treated with Dexamethasone co-treated with 1-Methyl-3-isobutylxanthine co-treated with the compound co-treated with bisphenol F] results in increased expression of SRPRA mRNA (PMID 28628672)
- [INS protein co-treated with Dexamethasone co-treated with 1-Methyl-3-isobutylxanthine co-treated with the compound co-treated with bisphenol F] results in increased expression of SRRM3 mRNA (PMID 28628672)
- [INS protein co-treated with Dexamethasone co-treated with 1-Methyl-3-isobutylxanthine co-treated with the compound co-treated with bisphenol F] results in increased expression of SS18L2 mRNA (PMID 28628672)
- [INS protein co-treated with Dexamethasone co-treated with 1-Methyl-3-isobutylxanthine co-treated with the compound co-treated with bisphenol F] results in increased expression of SSB mRNA (PMID 28628672)
- [INS protein co-treated with Dexamethasone co-treated with 1-Methyl-3-isobutylxanthine co-treated with the compound co-treated with bisphenol F] results in increased expression of SSH3 mRNA (PMID 28628672)
- [INS protein co-treated with Dexamethasone co-treated with 1-Methyl-3-isobutylxanthine co-treated with the compound co-treated with bisphenol F] results in increased expression of SSPN mRNA (PMID 28628672)
- [INS protein co-treated with Dexamethasone co-treated with 1-Methyl-3-isobutylxanthine co-treated with the compound co-treated with bisphenol F] results in increased expression of SSU72 mRNA (PMID 28628672)
- [INS protein co-treated with Dexamethasone co-treated with 1-Methyl-3-isobutylxanthine co-treated with the compound co-treated with bisphenol F] results in increased expression of ST6GALNAC6 mRNA (PMID 28628672)
- [INS protein co-treated with Dexamethasone co-treated with 1-Methyl-3-isobutylxanthine co-treated with the compound co-treated with bisphenol F] results in increased expression of STARD7 mRNA (PMID 28628672)
- [INS protein co-treated with Dexamethasone co-treated with 1-Methyl-3-isobutylxanthine co-treated with the compound co-treated with bisphenol F] results in increased expression of STAT3 mRNA (PMID 28628672)
- [INS protein co-treated with Dexamethasone co-treated with 1-Methyl-3-isobutylxanthine co-treated with the compound co-treated with bisphenol F] results in increased expression of STAU1 mRNA (PMID 28628672)
- [INS protein co-treated with Dexamethasone co-treated with 1-Methyl-3-isobutylxanthine co-treated with the compound co-treated with bisphenol F] results in increased expression of STEEP1 mRNA (PMID 28628672)
- [INS protein co-treated with Dexamethasone co-treated with 1-Methyl-3-isobutylxanthine co-treated with the compound co-treated with bisphenol F] results in increased expression of STIM1 mRNA (PMID 28628672)
- [INS protein co-treated with Dexamethasone co-treated with 1-Methyl-3-isobutylxanthine co-treated with the compound co-treated with bisphenol F] results in increased expression of STK17B mRNA (PMID 28628672)
- [INS protein co-treated with Dexamethasone co-treated with 1-Methyl-3-isobutylxanthine co-treated with the compound co-treated with bisphenol F] results in increased expression of STN1 mRNA (PMID 28628672)
- [INS protein co-treated with Dexamethasone co-treated with 1-Methyl-3-isobutylxanthine co-treated with the compound co-treated with bisphenol F] results in increased expression of STOML1 mRNA (PMID 28628672)
- [INS protein co-treated with Dexamethasone co-treated with 1-Methyl-3-isobutylxanthine co-treated with the compound co-treated with bisphenol F] results in increased expression of STT3A mRNA (PMID 28628672)
- [INS protein co-treated with Dexamethasone co-treated with 1-Methyl-3-isobutylxanthine co-treated with the compound co-treated with bisphenol F] results in increased expression of STYX mRNA (PMID 28628672)
- [INS protein co-treated with Dexamethasone co-treated with 1-Methyl-3-isobutylxanthine co-treated with the compound co-treated with bisphenol F] results in increased expression of SULF2 mRNA (PMID 28628672)
- [INS protein co-treated with Dexamethasone co-treated with 1-Methyl-3-isobutylxanthine co-treated with the compound co-treated with bisphenol F] results in increased expression of SUMF1 mRNA (PMID 28628672)
- [INS protein co-treated with Dexamethasone co-treated with 1-Methyl-3-isobutylxanthine co-treated with the compound co-treated with bisphenol F] results in increased expression of SUMO2 mRNA (PMID 28628672)
- [INS protein co-treated with Dexamethasone co-treated with 1-Methyl-3-isobutylxanthine co-treated with the compound co-treated with bisphenol F] results in increased expression of SURF4 mRNA (PMID 28628672)
- [INS protein co-treated with Dexamethasone co-treated with 1-Methyl-3-isobutylxanthine co-treated with the compound co-treated with bisphenol F] results in increased expression of SUZ12 mRNA (PMID 28628672)
- [INS protein co-treated with Dexamethasone co-treated with 1-Methyl-3-isobutylxanthine co-treated with the compound co-treated with bisphenol F] results in increased expression of SVBP mRNA (PMID 28628672)
- [INS protein co-treated with Dexamethasone co-treated with 1-Methyl-3-isobutylxanthine co-treated with the compound co-treated with bisphenol F] results in increased expression of SYCP1 mRNA (PMID 28628672)
- [INS protein co-treated with Dexamethasone co-treated with 1-Methyl-3-isobutylxanthine co-treated with the compound co-treated with bisphenol F] results in increased expression of SZRD1 mRNA (PMID 28628672)
- [INS protein co-treated with Dexamethasone co-treated with 1-Methyl-3-isobutylxanthine co-treated with the compound co-treated with bisphenol F] results in increased expression of TACO1 mRNA (PMID 28628672)
- [INS protein co-treated with Dexamethasone co-treated with 1-Methyl-3-isobutylxanthine co-treated with the compound co-treated with bisphenol F] results in increased expression of TAF12 mRNA (PMID 28628672)
- [INS protein co-treated with Dexamethasone co-treated with 1-Methyl-3-isobutylxanthine co-treated with the compound co-treated with bisphenol F] results in increased expression of TAF13 mRNA (PMID 28628672)
- [INS protein co-treated with Dexamethasone co-treated with 1-Methyl-3-isobutylxanthine co-treated with the compound co-treated with bisphenol F] results in increased expression of TAFA2 mRNA (PMID 28628672)
- [INS protein co-treated with Dexamethasone co-treated with 1-Methyl-3-isobutylxanthine co-treated with the compound co-treated with bisphenol F] results in increased expression of TAOK2 mRNA (PMID 28628672)
- [INS protein co-treated with Dexamethasone co-treated with 1-Methyl-3-isobutylxanthine co-treated with the compound co-treated with bisphenol F] results in increased expression of TATDN2 mRNA (PMID 28628672)
- [INS protein co-treated with Dexamethasone co-treated with 1-Methyl-3-isobutylxanthine co-treated with the compound co-treated with bisphenol F] results in increased expression of TBC1D13 mRNA (PMID 28628672)
- [INS protein co-treated with Dexamethasone co-treated with 1-Methyl-3-isobutylxanthine co-treated with the compound co-treated with bisphenol F] results in increased expression of TBC1D17 mRNA (PMID 28628672)
- [INS protein co-treated with Dexamethasone co-treated with 1-Methyl-3-isobutylxanthine co-treated with the compound co-treated with bisphenol F] results in increased expression of TBC1D22B mRNA (PMID 28628672)
- [INS protein co-treated with Dexamethasone co-treated with 1-Methyl-3-isobutylxanthine co-treated with the compound co-treated with bisphenol F] results in increased expression of TBC1D9 mRNA (PMID 28628672)
- [INS protein co-treated with Dexamethasone co-treated with 1-Methyl-3-isobutylxanthine co-treated with the compound co-treated with bisphenol F] results in increased expression of TBCEL mRNA (PMID 28628672)
- [INS protein co-treated with Dexamethasone co-treated with 1-Methyl-3-isobutylxanthine co-treated with the compound co-treated with bisphenol F] results in increased expression of TBX19 mRNA (PMID 28628672)
- [INS protein co-treated with Dexamethasone co-treated with 1-Methyl-3-isobutylxanthine co-treated with the compound co-treated with bisphenol F] results in increased expression of TCEAL8 mRNA (PMID 28628672)
- [INS protein co-treated with Dexamethasone co-treated with 1-Methyl-3-isobutylxanthine co-treated with the compound co-treated with bisphenol F] results in increased expression of TCP11L2 mRNA (PMID 28628672)
- [INS protein co-treated with Dexamethasone co-treated with 1-Methyl-3-isobutylxanthine co-treated with the compound co-treated with bisphenol F] results in increased expression of TERF1 mRNA (PMID 28628672)
- [INS protein co-treated with Dexamethasone co-treated with 1-Methyl-3-isobutylxanthine co-treated with the compound co-treated with bisphenol F] results in increased expression of TFE3 mRNA (PMID 28628672)
- [INS protein co-treated with Dexamethasone co-treated with 1-Methyl-3-isobutylxanthine co-treated with the compound co-treated with bisphenol F] results in increased expression of TGFB3 mRNA (PMID 28628672)
- [INS protein co-treated with Dexamethasone co-treated with 1-Methyl-3-isobutylxanthine co-treated with the compound co-treated with bisphenol F] results in increased expression of THAP1 mRNA (PMID 28628672)
- [INS protein co-treated with Dexamethasone co-treated with 1-Methyl-3-isobutylxanthine co-treated with the compound co-treated with bisphenol F] results in increased expression of THAP7-AS1 mRNA (PMID 28628672)
- [INS protein co-treated with Dexamethasone co-treated with 1-Methyl-3-isobutylxanthine co-treated with the compound co-treated with bisphenol F] results in increased expression of THOC2 mRNA (PMID 28628672)
- [INS protein co-treated with Dexamethasone co-treated with 1-Methyl-3-isobutylxanthine co-treated with the compound co-treated with bisphenol F] results in increased expression of THRA mRNA (PMID 28628672)
- [INS protein co-treated with Dexamethasone co-treated with 1-Methyl-3-isobutylxanthine co-treated with the compound co-treated with bisphenol F] results in increased expression of TICAM2 mRNA (PMID 28628672)
- [INS protein co-treated with Dexamethasone co-treated with 1-Methyl-3-isobutylxanthine co-treated with the compound co-treated with bisphenol F] results in increased expression of TIGD6 mRNA (PMID 28628672)
- [INS protein co-treated with Dexamethasone co-treated with 1-Methyl-3-isobutylxanthine co-treated with the compound co-treated with bisphenol F] results in increased expression of TIMM22 mRNA (PMID 28628672)
- [INS protein co-treated with Dexamethasone co-treated with 1-Methyl-3-isobutylxanthine co-treated with the compound co-treated with bisphenol F] results in increased expression of TIMM9 mRNA (PMID 28628672)
- [INS protein co-treated with Dexamethasone co-treated with 1-Methyl-3-isobutylxanthine co-treated with the compound co-treated with bisphenol F] results in increased expression of TLE1 mRNA (PMID 28628672)
- [INS protein co-treated with Dexamethasone co-treated with 1-Methyl-3-isobutylxanthine co-treated with the compound co-treated with bisphenol F] results in increased expression of TLNRD1 mRNA (PMID 28628672)

Compound: Indomethacin (MeSH D007213)
